EC 3.1.26.13: retroviral ribonuclease H (BRENDA) (part 10 of 13)
Reaction: Endohydrolysis of RNA in RNA/DNA hybrids. Three different cleavage modes: 1. sequence-specific internal cleavage of RNA. Human immunodeficiency virus type 1 and Moloney murine leukemia virus enzymes prefer to cleave the RNA strand one nucleotide away from the RNA-DNA junction. 2. RNA 5'-end directed cleavage 13-19 nucleotides from the RNA end. 3. DNA 3'-end directed cleavage 15-20 nucleotides away from the primer terminus.

Source tissue:
- virus passage in human 293 cells; Human immunodeficiency virus 1 [Wang 2010]
- commercial preparation; Moloney murine leukemia virus [Kumar 2010]
- commercial preparation (recombinant enzyme); Moloney murine leukemia virus [Billamboz 2011b]

Post-translational modification:
- proteolytic modification (formation of the mature HIV-1 reverse transcriptase (RT) p66/p51 heterodimer requires subunit-specific processing of the p66/p66' homodimer precursor, the ribonuclease H (RH) domain contains an occult cleavage site located near its center. NMR spectroscopic determination of a slow, subunit-specific RH domain unfolding process proposed to result from a residue tug-of-war between the polymerase and RH domains on the functionally inactive, p66' subunit. Structural comparison of the isolated RH domain with a domain swapped RH dimer reveals several intrinsically destabilizing characteristics of the isolated domain that facilitate excursions of Tyr427 from its binding pocket and separation of helices B and D. The enzyme shows a subunit-selective RH domain unfolding pathway in which instability of the Tyr427 binding pocket facilitates its release followed by domain transfer, acting as a trigger for further RH domain destabilization and subsequent unfolding); Human immunodeficiency virus 1 [Zheng 2016]
- proteolytic modification (the mature form of reverse transcriptase (RT) is a heterodimer comprising the intact 66-kDa subunit (p66) and a smaller 51-kDa subunit (p51) that is generated by removal of most of the RNase H (RNH) domain from a p66 subunit by proteolytic cleavage between residues 440 and 441); Human immunodeficiency virus 1 [Slack 2015]

Variants:
- an HIV-1 mutant can tolerate an about 10fold higher RNase H activity; Human Immunodeficiency Virus [Herzig 2015]
- chemical modifications by thiol-specific reagents of cysteine 280, located in a helix I in the thumb subdomain of the polymerase domain, affect substantially only the RNase H activity; Human immunodeficiency virus 1 [Sevilya 2003]
- construction of a chimeric enzyme containing the first 425 amino acid residues from the N-terminal domain of HIV-1 reverse transcriptase, i.e. the polymerase domain, and 200 amino acid residues from the C-terminal domain of murine leukemia virus reverse transcriptase, i.e. RNase H-domain. The chimeric enzyme exists as a monomer with intact DNA polymerase and RNase-H functions. It is able to catalyze both endonucleolytic and processive RNase-H functions in a manner similar to the wild type HIV-1 reverse transcriptase and murineleukemia virus reverse transcriptase; murine leukemia virus [Misra 1998]
- construction of an N-terminally His-tagged mutant p51-G-TCR construct designed to encode the p51 subunit joined by a linker to the thumb (T), connection (C), and RNase H (R) domains of p66, the p51-G-TCR RNase H construct displays Mg2+-dependent activity using a fluorescent nonspecific assay and shows the same cleavage pattern as HIV-1 reverse transcriptase on substrates that mimic the tRNA removal required for second-strand transfer reactions. The RNase H of the p51-G-TCR RNase H construct and wild-type HIV-1 reverse transcriptase have similar Kms for an RNA-DNA hybrid substrate and show similar inhibition kinetics to two known inhibitors of the HIV-1 reverse transcriptase RNase H, molecular modeling; Human immunodeficiency virus 1 [Farias 2011]
- construction of chimeric HIV-1/HIV-2 reverse transcriptases, in which protein segments and/or subunits are exchanged. The RNase H specific activity of the chimeric enzymes is either high like HIV-1 reverse transcriptase or low like HIV-2 reverse transcriptase. The origin of the thumb subdomain in the small subunit of the chimeric reverse transcriptases, residues 244-322 determines the level of the RNase H activity; Human immunodeficiency virus 1, Human immunodeficiency virus 2 [Sevilya 2001]
- construction of two chimeric enzymes by swapping the RNase H domains between HIV-1 RT and Moloney murine leukemia virus MuLV RT. Chimeric HIV-1 RT, having the RNase H domain of MuLV RT, inherits the divalent cation preference characteristic of MuLV RT on the DNA template with no significant change on the RNA template. Chimeric MuLV RT, likewise partially inherits the metal ion preference of HIV-1 RT. Unlike the wild-type MuLV RT, chimeric MuLV RT is able to use both Mn-dNTP and Mg-dNTP on the RNA template with similar efficiency, while a 30-fold higher preference for Mn.dNTP was seen on the DNA template. The metal preferences for the RNase H activity of chimeric HIV-1 RT and chimeric MuLV RT are, respectively, Mn2+ and Mg2+, a property acquired through their swapped RNase H domains. Chimeric HIV-1 RT displays higher fidelity and discrimination against rNTPs than against dNTPs substrates, a property inherited from MuLV RT. The overall fidelity of the chimeric MuLV RT is decreased in comparison to the parental MuLV RT, suggesting that the RNase H domain profoundly influences the function of the polymerase domain; Moloney murine leukemia virus, Human immunodeficiency virus 1 [Talele 2009]
- deletion of 204 nucleotides at the 3'-terminus results in 4fold increase in activity level upon recombinant expression and allows for high-level production of the protein; Moloney murine leukemia virus [Roth 1985]
- effect of N-terminal deletion on monomer-dimer interconversion kinetics, overview. The mutant exhibits large perturbations of the Ile522 and Ile526 resonances corresponding to residues located near the Tyr427 binding pocket, as well as smaller but significant perturbations for several other Ile resonances, consistent with a more subtle, global structural perturbation. As a result of the faster monomer-dimer interconversion rate, even the initial spectrum obtained for the purified dimer sample exhibits significant monomer resonances; Human immunodeficiency virus 1 [Zheng 2016]
- naturally occurring polymophisms at position 294 in HIV-2 are Q, E, L, H, and K; Human Immunodeficiency Virus [Herzig 2015]
- site-directed chemical modification of the RNase H domain by selectively PEGylating Cys635, one of the eight cysteine residues present in the reverse transcriptase, specifically inactivates its ribonucleolytic activity, PEGylation as a tool for engineering the M-MuLV RT derivative deficient in RNase H activity, overview; Moloney murine leukemia virus [Radzvilavicius 2012]
- the isolated RNase H domain of HIV-1 RT (RNHHIV) is inactive, possibly due to the lack of a substrate binding ability, disorder of a loop containing His539, and increased flexibility. To examine whether the activity of RNHHIV is restored by the attachment of TmaHBD or BstNTD to its N-terminus, two chimeric proteins, TmaHBD-RNHHIV and BstNTD-RNHHIV, are constructed and characterized. Both chimeric proteins bind to RNA/DNA hybrid more strongly than RNHHIV and exhibit enzymatic activity in the presence of Mn2+ ions. They do not exhibit activity or exhibited very weak activity in the presence of Mg2+ ions; Human immunodeficiency virus 1 [Permanasari 2015]
- the kinetics of wild-type and mutant enzymes are determined with the RNA/DNA template-primer R33B/20A. Rates of nontemplated nucleotide addition of wild-type and mutant HIV-1 RTs using blunt-ended DNA/DNA substrates, overview. Non-templated nucleotide addition and strand transfer are mechanistically independent; Human immunodeficiency virus type 1 group O subtype B [Luczkowiak 2018]
- A128T (the mutant strain is resistant to 2-hydroxyisoquinoline-1,3(2H,4H)-dione inhibitors in contrast to the wild-type); Moloney murine leukemia virus [Billamboz 2011b]
- A360I (mutation in the connection domain, the mutation significantly contributes to zidovudine resistance); Human immunodeficiency virus 1 [Delviks-Frankenberry 2010]
- A360I/V (site-directed mutagenesis, a connection/RNase H domain mutant); Human immunodeficiency virus 1 [Beilhartz 2010]
- A360K (naturally occuring mutation in HIV infection patients, the mutation increases zidovudine resistance and decreased reverse trancriptase template switching); Human immunodeficiency virus 1 [Delviks-Frankenberry 2010]
- A360V (mutation in the connection domain, the mutation significantly contributes to zidovudine resistance); Human immunodeficiency virus 1 [Delviks-Frankenberry 2010]
- A360V (naturally occuring mutant from clinical isolates, a connection/RNase H domain mutant that shows reduced RNase H activity); Human immunodeficiency virus 1 [Beilhartz 2010]
- A371V (mutation in the connection domain); Human immunodeficiency virus 1 [Delviks-Frankenberry 2010]
- A371V (site-directed mutagenesis, a connection/RNase H domain mutant); Human immunodeficiency virus 1 [Beilhartz 2010]
- A371V the E312Q, G333E, G335D, V365I, A371V and A376S substitutions in RNase H subdomain of HIV-1 reverse transcriptase are present in 26% of subtype B, whereas the G335D and A371V substitutions are commonly observed in 69% and 75% of non-B HIV-1 isolates, respectively; Human immunodeficiency virus 1 [Hachiya 2009]
- A376S (mutation in the connection domain, the mutation significantly contributes to zidovudine resistance); Human immunodeficiency virus 1 [Delviks-Frankenberry 2010]
- A376S the E312Q, G333E, G335D, V365I, A371V and A376S substitutions in RNase H subdomain of HIV-1 reverse transcriptase are present in 26% of subtype B. Mutations N348I, A376S and Q509L do confer varying amounts of nevirapine resistance by themselves, even in the absence of excision-enhancing mutations; Human immunodeficiency virus 1 [Hachiya 2009]
- A400T (mutation in the connection domain); Human immunodeficiency virus 1 [Delviks-Frankenberry 2010]
- A554K (naturally occuring mutation in HIV infection patients, the mutation renders the patient more prevalent amongst treatment-experienced patients, treatment with nucleoside reverse transcriptase inhibitors and nonnucleoside reverse transcriptase inhibitors); Human immunodeficiency virus 1 [Delviks-Frankenberry 2010]
- A554L (naturally occuring mutation in HIV infection patients, the mutation renders the patient more prevalent amongst treatment-experienced patients, treatment with nucleoside reverse transcriptase inhibitors and nonnucleoside reverse transcriptase inhibitors); Human immunodeficiency virus 1 [Delviks-Frankenberry 2010]
- A554S naturally occurring mutation in the RNase H region of HIV-1 subtype C infected individual Human immunodeficiency virus type 1 subtype C D460N naturally occurring mutation in the RNase H region of HIV-1 subtype C infected individual Human immunodeficiency virus type 1 subtype C D488E naturally occurring mutation in the RNase H region of HIV-1 subtype C infected individual Human immunodeficiency virus type 1 subtype C D549N naturally occurring mutation in the RNase H region of HIV-1 subtype C infected individual Human immunodeficiency virus type 1 subtype C E529D naturally occurring mutation in the RNase H region of HIV-1 subtype C infected individual Human immunodeficiency virus type 1 subtype C H539N naturally occurring mutation in the RNase H region of HIV-1 subtype C infected individual Human immunodeficiency virus type 1 subtype C I505A naturally occurring mutation in the RNase H region of HIV-1 subtype C infected individual Human immunodeficiency virus type 1 subtype C I506L naturally occurring mutation in the RNase H region of HIV-1 subtype C infected individual Human immunodeficiency virus type 1 subtype C K451R naturally occurring mutation in the RNase H region of HIV-1 subtype C infected individual Human immunodeficiency virus type 1 subtype C K476A naturally occurring mutation in the RNase H region of HIV-1 subtype C infected individual Human immunodeficiency virus type 1 subtype C K476N naturally occurring mutation in the RNase H region of HIV-1 subtype C infected individual Human immunodeficiency virus type 1 subtype C K512Q naturally occurring mutation in the RNase H region of HIV-1 subtype C infected individual Human immunodeficiency virus type 1 subtype C K527N naturally occurring mutation in the RNase H region of HIV-1 subtype C infected individual Human immunodeficiency virus type 1 subtype C K530R naturally occurring mutation in the RNase H region of HIV-1 subtype C infected individual Human immunodeficiency virus type 1 subtype C K558E naturally occurring mutation in the RNase H region of HIV-1 subtype C infected individual Human immunodeficiency virus type 1 subtype C K558R naturally occurring mutation in the RNase H region of HIV-1 subtype C infected individual Human immunodeficiency virus type 1 subtype C L469F naturally occurring mutation in the RNase H region of HIV-1 subtype C infected individual Human immunodeficiency virus type 1 subtype C L491S naturally occurring mutation in the RNase H region of HIV-1 subtype C infected individual Human immunodeficiency virus type 1 subtype C characterization of nucleoside reverse transcriptase inhibitor (NRTI)-associated mutations in the RNase H region of HIV-1 subtype C infected individuals, overview. Mutations are identified by comparing with NRTI-associated RNase H mutations previously identified from subtype B drug-resistance studies Human immunodeficiency virus type 1 subtype C N474A naturally occurring mutation in the RNase H region of HIV-1 subtype C infected individual Human immunodeficiency virus type 1 subtype C Q475A naturally occurring mutation in the RNase H region of HIV-1 subtype C infected individual Human immunodeficiency virus type 1 subtype C Q500A naturally occurring mutation in the RNase H region of HIV-1 subtype C infected individual Human immunodeficiency virus type 1 subtype C Q509L naturally occurring mutation in the RNase H region of HIV-1 subtype C infected individual Human immunodeficiency virus type 1 subtype C Q547K naturally occurring mutation in the RNase H region of HIV-1 subtype C infected individual Human immunodeficiency virus type 1 subtype C T470N naturally occurring mutation in the RNase H region of HIV-1 subtype C infected individual Human immunodeficiency virus type 1 subtype C T473A naturally occurring mutation in the RNase H region of HIV-1 subtype C infected individual Human immunodeficiency virus type 1 subtype C V518I naturally occurring mutation in the RNase H region of HIV-1 subtype C infected individual Human immunodeficiency virus type 1 subtype C Y501A naturally occurring mutation in the RNase H region of HIV-1 subtype C infected individual Human immunodeficiency virus type 1 subtype C Y501F naturally occurring mutation in the RNase H region of HIV-1 subtype C infected individual Human immunodeficiency virus type 1 subtype C [Ngcapu 2017]
- A554T (naturally occuring mutation in HIV infection patients, the mutation renders the patient more prevalent amongst treatment-experienced patients, treatment with nucleoside reverse transcriptase inhibitors and nonnucleoside reverse transcriptase inhibitors); Human immunodeficiency virus 1 [Delviks-Frankenberry 2010]
- C280E (RNase H activity similar to wild-type); Human immunodeficiency virus 1 [Sevilya 2003]
- C280H (RNase H activity similar to wild-type); Human immunodeficiency virus 1 [Sevilya 2003]
- C280L (RNase H activity similar to wild-type); Human immunodeficiency virus 1 [Sevilya 2003]
- C280M (RNase H activity similar to wild-type); Human immunodeficiency virus 1 [Sevilya 2003]
- C280P (significant reduction in RNase H activity. A heterodimer p66C280p/p51C280P shows about 8% of wild-type RNaseH activity, 6% of strand transfer activity, and 105% of DNA polymerase activity. A heterodimer p66C280P/p51 shows about 60% of wild-type RNaseH activity, 80% of strand transfer activity, and 100% of DNA polymerase activity. A heterodimer p66/p51C280W shows about 30% of wild-type RNaseH activity, 6% of strand transfer activity, and 99% of DNA polymerase activity); Human immunodeficiency virus 1 [Sevilya 2003]
- C280Q (RNase H activity similar to wild-type); Human immunodeficiency virus 1 [Sevilya 2003]
- C280R (RNase H activity similar to wild-type); Human immunodeficiency virus 1 [Sevilya 2003]
- C280S (RNase H activity similar to wild-type); Human immunodeficiency virus 1 [Sevilya 2003]
- C280S (site-directed mutagenesis); Human immunodeficiency virus 1 [Yanagita 2011]
- C280S/K172A/K173A (p66/p51 HIV-1 reverse transcriptase 52A mutant variant, the mutation C208S resides in both subunits, the p66 subunit also contains the mutations K172A and K173A); Human immunodeficiency virus 1 [Chung 2011]
- C280W (significant reduction in RNase H activity. A heterodimer p66C280W/p51C280W shows about 11% of wild-type RNaseH activity, 6% of strand transfer activity, and 100% of DNA polymerase activity. A heterodimer p66C280W/p51 shows about 44% of wild-type RNaseH activity, 80% of strand transfer activity, and 98% of DNA polymerase activity. A heterodimer p66/p51C280W shows about 29% of wild-type RNaseH activity, 7% of strand transfer activity, and 100% of DNA polymerase activity); Human immunodeficiency virus 1 [Sevilya 2003]
- C280Y (RNase H activity similar to wild-type); Human immunodeficiency virus 1 [Sevilya 2003]
- C282S (site-directed mutagenesis, the mutation avoids non-specific cross-linking in both subunits, p66 and p51 subunits of HIV-1); Human immunodeficiency virus 1 [Figiel 2017]
- C635V (site-directed mutagenesis, the mutant shows slightly reduced reverse transcriptase and RNAse H activities compared the wild-type enzyme); Moloney murine leukemia virus [Radzvilavicius 2012]
- D358N mutation eliminates Mg2+- and Mn2+-dependent RNase H function; Saccharomyces cerevisiae [Lener 2002]
- D426N mutation eliminates Mg2+- and Mn2+-dependent RNase H function; Saccharomyces cerevisiae [Lener 2002]
- D443A (site-directed mutagenesis, altered inhibitor binding compared to wild-type enzyme); Human immunodeficiency virus 1 [Yang 2018]
- D443N (RNase H inactivating mutation, the mutant is devoid of strand transfer activity); Human immunodeficiency virus type 1 group M subtype B [Luczkowiak 2018]
- D443N (site-directed mutagenesis, the mutant shows increased dissociation rate constant (koff) compared to wild-type); Human immunodeficiency virus type 1 group O subtype B [Luczkowiak 2018]
- D469N reduced RNase H activity in presence of Mg2+, decrease of turnover rate in presence of Mn2+. Mutant fails to support DNA strand transfer and release of the (+)-strand polypurine tract primer from (+)-RNA; Saccharomyces cerevisiae [Lener 2002]
- D498N (active site mutant); Human immunodeficiency virus 1 [Das 2014]
- D524A (mutant lacks RNase H activity, but retains reverse transcriptase activity. Elimination of RNase H activity enhances the intrinsic thermal stability of the protein rather than its affinity to template-primer); Moloney murine leukemia virus [Mizuno 2010]
- D524A (site-directed mutagenesis, RNase H-inactive mutant, that shows increased intrinsic thermal stability compared to the wild-type enzyme. The mutant loses RNase H activity through abolishing of Mg2+ binding to the RNase H domain); Moloney murine leukemia virus [Mizuno 2010]
- D524N (less than 0.5% of wild-type activity, no binding of Mn2+); Moloney murine leukemia virus [Goedken 1999]
- D524N (loss of catalytic activity. Construction of vectors encapsidated in virions engineered to contain phenotypic mixtures of wild-type and RNase H catalytic site point mutant D524N reverse transcriptase. There is a steady decline in direct repeat deletion frequency that correlates with decreases in functional RNase H, with greater than fourfold decreases in repeat deletion frequency observed when 95% of virion reverse transcriptase is RNase H defective); Moloney murine leukemia virus [Brincat 2002]
- D549A (mutation in polypeptide p66, decrease in RNase H activity); Human Immunodeficiency Virus [Rausch 1997]
- D549A (site-directed mutagenesis, altered inhibitor binding compared to wild-type enzyme); Human immunodeficiency virus 1 [Yang 2018]
- D549N (mutation in polypeptide p66, decrease in RNase H activity); Human Immunodeficiency Virus [Rausch 1997]
- D549N (mutation increases the 3'-azido-3'-deoxythymidine concentration needed to inhibit viral replication by 50% 12fold by increasing the time available for excision of incorporated nucleoside reverse transcriptase inhibitors from terminated primers and results in 5- to 10fold reduction in viral titers in a single-replication cycle assay); Human immunodeficiency virus 1 [Nikolenko 2005]
- D583A (site-directed mutagenesis, RNase H-inactive mutant, that shows increased intrinsic thermal stability compared to the wild-type enzyme. The mutant loses RNase H activity through abolishing of Mg2+ binding to the RNase H domain); Moloney murine leukemia virus [Mizuno 2010]
- D583N (less than 0.5% of wild-type activity, no binding of Mn2+); Moloney murine leukemia virus [Goedken 1999]
- D653N (4% of wild-type activity); Moloney murine leukemia virus [Goedken 1999]
- D67N (mutation involved in zidovudine resistance); Human immunodeficiency virus 1 [Singh 2010]
- D67N (thymidine analogue mutation, TAMs, arising with zidovudine and stavudine treatment, take the TAM-2 pathway); Human immunodeficiency virus 1 [Delviks-Frankenberry 2010]
- D67N/K70R/T215F (site-directed mutagenesis); Human immunodeficiency virus 1 [Brehm 2008]
- D67N/K70R/T215F/Q509L (site-directed mutagenesis); Human immunodeficiency virus 1 [Brehm 2008]
- E312Q (mutation in the connection domain, the mutation significantly contributes to zidovudine resistance); Human immunodeficiency virus 1 [Delviks-Frankenberry 2010]
- E312Q the E312Q, G333E, G335D, V365I, A371V and A376S substitutions in RNase H subdomain of HIV-1 reverse transcriptase are present in 26% of subtype B; Human immunodeficiency virus 1 [Hachiya 2009]
- E396A (naturally occuring mutation in HIV infection patients, the mutation increases zidovudine resistance and decreased reverse trancriptase template switching); Human immunodeficiency virus 1 [Delviks-Frankenberry 2010]
- E399D (mutation in the connection domain); Human immunodeficiency virus 1 [Delviks-Frankenberry 2010]
- E401Q mutation eliminates Mg2+- and Mn2+-dependent RNase H function; Saccharomyces cerevisiae [Lener 2002]
- E438N (site-directed mutagenesis, the mutation disrupts RNH folding, viral infectivity is eliminated by the mutation); Human immunodeficiency virus 1 [Slack 2015]
- E438N/T477A (site-directed mutagenesis, addition of the T477A mutation restores correct folding of the RNH domain despite the presence of the E438N mutation); Human immunodeficiency virus 1 [Slack 2015]
- E44A (mutation involved in lamivudine resistance); Human immunodeficiency virus 1 [Singh 2010]
- E44D (mutation involved in lamivudine resistance); Human immunodeficiency virus 1 [Singh 2010]
- E475A site-directed mutagenesis, the mutant shows only minimally altered substrate specificity or enzyme activity compared to the wild-type enzyme. But the efficiency with which most mutants catalyzed polymerization-independent RNase H cleavage is sharply reduced. This deficiency is more pronounced when the mutant enzyme is challenged to process the (+) strand polypurine tract (PPT) primer from either (+) RNA or a PPT/(+) DNA RNA/DNA chimera; Human immunodeficiency virus 1 [Rausch 2002]
- E478A (site-directed mutagenesis, altered inhibitor binding compared to wild-type enzyme); Human immunodeficiency virus 1 [Yang 2018]
- E478Q (RNase H active site mutant); Human immunodeficiency virus 1 [Biondi 2010]
- E478Q (RNase H inactivating mutation, the mutant is devoid of strand transfer activity); Human immunodeficiency virus type 1 group M subtype B [Luczkowiak 2018]
- E478Q (inactive); Human immunodeficiency virus 1 [Muchiri 2013]
- E478Q (mutation in isolated RNase H domain, mutant fails to bind RNA/DNA hybrids. Structure of mutant is similar to wild-type); Human immunodeficiency virus 1 [Cirino 1993]
- E478Q (mutation in polypeptide p66, loss of RNase H activity); Human Immunodeficiency Virus [Rausch 1997]
- E478Q (site-directed mutagenesis, the mutant shows increased dissociation rate constant (koff) compared to wild-type); Human immunodeficiency virus type 1 group O subtype B [Luczkowiak 2018]
- E478Q (the efficiency with which mutant RT catalyzes transfer of nascent DNA between RNA templates is severely reduced); Human Immunodeficiency Virus [Cirino 1995]
- E478Q/N348I (mutation of RNase H active site and connection domain); Human immunodeficiency virus 1 [Biondi 2010]
- E562Q (less than 0.5% of wild-type activity, no binding of Mn2+); Moloney murine leukemia virus [Goedken 1999]
- E706Q (site-directed mutagenesis of HIV-1 reverse transcriptase, inactive mutant); Human immunodeficiency virus 1 [Farias 2011]
- E706Q (site-directed mutagenesis of the recombinant mutant construct G, E706 in construct G corresponds to E478 in HIV-1 reverse transcriptase, inactive mutant); Human immunodeficiency virus 1 [Farias 2011]
- E89K (mutation involved in foscarnet resistance); Human immunodeficiency virus 1 [Singh 2010]
- F160S (site-directed mutagenesis); Human immunodeficiency virus 1 [Yanagita 2011]
- F227L (mutation involved in non-nucleoside reverse transcriptase inhibitor resistance); Human immunodeficiency virus 1 [Singh 2010]
- F440A (site-directed mutagenesis, the mutation disrupts RNH folding, viral infectivity is eliminated by the mutation. Molecular dynamics simulations suggest that the T477A mutation affects the processing site by altering relative orientations of secondary structure elements); Human immunodeficiency virus 1 [Slack 2015]
- F440A/T477A (site-directed mutagenesis, addition of the T477A mutation restores correct folding of the RNH domain despite the presence of the F440A mutation); Human immunodeficiency virus 1 [Slack 2015]
- F61A (site-directed mutagenesis, the mutant shows increased dissociation rate constant (koff) compared to wild-type); Human immunodeficiency virus type 1 group O subtype B [Luczkowiak 2018]
- G140S/Q148H (site-directed mutagenesis, mutant INSTI); Human immunodeficiency virus type 1 group M subtype B [Boyer 2018]
- G140S/Q148H (the mutant strain is resistant to 2-hydroxyisoquinoline-1,3(2H,4H)-dione inhibitors in contrast to the wild-type); Moloney murine leukemia virus [Billamboz 2011b]
- G190A (mutation involved in non-nucleoside reverse transcriptase inhibitor resistance); Human immunodeficiency virus 1 [Singh 2010]
- G190A (site-directed mutagenesis, the mutant virus shows moderately reduced fitness compared to that of the wild-type virus); Human immunodeficiency virus 1 [Wang 2010]
- G190S (site-directed mutagenesis, the mutant virus shows moderately reduced fitness compared to that of the wild-type virus); Human immunodeficiency virus 1 [Wang 2010]
- G333D (mutation in the connection domain); Human immunodeficiency virus 1 [Delviks-Frankenberry 2010]
- G333E (mutation in the connection domain); Human immunodeficiency virus 1 [Delviks-Frankenberry 2010]
- G333E the E312Q, G333E, G335D, V365I, A371V and A376S substitutions in RNase H subdomain of HIV-1 reverse transcriptase are present in 26% of subtype B; Human immunodeficiency virus 1 [Hachiya 2009]
- G335C (mutation in the connection domain, the mutation significantly contributes to zidovudine resistance); Human immunodeficiency virus 1 [Delviks-Frankenberry 2010]
- G335D (mutation in the connection domain, the mutation significantly contributes to zidovudine resistance); Human immunodeficiency virus 1 [Delviks-Frankenberry 2010]
- G335D the E312Q, G333E, G335D, V365I, A371V and A376S substitutions in RNase H subdomain of HIV-1 reverse transcriptase are present in 26% of subtype B, whereas the G335D and A371V substitutions are commonly observed in 69% and 75% of non-B HIV-1 isolates, respectively; Human immunodeficiency virus 1 [Hachiya 2009]
- G359A (naturally occuring mutation in HIV infection patients, the mutation increases zidovudine resistance and decreased reverse trancriptase template switching); Human immunodeficiency virus 1 [Delviks-Frankenberry 2010]

References:
[Roth 1985] Roth, M.J.; Tanese, N.; Goff, S.P. Purification and characterization of murine retroviral reverse transcriptase expressed in Escherichia coli (1985), J. Biol. Chem., 260, 9326-9335.
[Rausch 2002] Rausch, J.W.; Lener, D.; Miller, J.T.; Julias, J.G.; Hughes, S.H.; Le Grice, S.F.J. Altering the RNase H primer grip of human immunodeficiency virus reverse transcriptase modifies cleavage specificity (2002), Biochemistry, 41, 4856-4865.
[Lener 2002] Lener, D.; Budihas, S.R.; Le Grice, S.F.J. Mutating conserved residues in the ribonuclease H domain of Ty3 reverse transcriptase affects specialized cleavage events (2002), J. Biol. Chem., 277, 26486-26495.
[Sevilya 2001] Sevilya, Z.; Loya, S.; Hughes, S.H.; Hizi, A. The ribonuclease H activity of the reverse transcriptases of human immunodeficiency viruses type 1 and type 2 is affected by the thumb subdomain of the small protein subunits (2001), J. Mol. Biol., 311, 957-971.
[Sevilya 2003] Sevilya, Z.; Loya, S.; Duvshani, A.; Adir, N.; Hizi, A. Mutagenesis of cysteine 280 of the reverse transcriptase of human immunodeficiency virus type-1: The effects on the ribonuclease H activity (2003), J. Mol. Biol., 327, 19-30.
[Brehm 2008] Brehm, J.H.; Mellors, J.W.; Sluis-Cremer, N. Mechanism by which a glutamine to leucine substitution at residue 509 in the ribonuclease H domain of HIV-1 reverse transcriptase confers zidovudine resistance (2008), Biochemistry, 47, 14020-14027.
[Cirino 1995] Cirino, N.M.; Cameron, C.E.; Smith, J.S.; Rausch, J.W.; Roth, M.J.; Benkovic, S.J.; Le Grice, S.F. Divalent cation modulation of the ribonuclease functions of human immunodeficiency virus reverse transcriptase (1995), Biochemistry, 34, 9936-9943.
[Cirino 1993] Cirino, N.M.; Kalayjian, R.C.; Jentoft, J.E.; Le Grice, S.F. Fluorimetric analysis of recombinant p15 HIV-1 ribonuclease H (1993), J. Biol. Chem., 268, 14743-14749.
[Rausch 1997] Rausch, J.W.; Le Grice, S.F.J. Substituting a conserved residue of ribonuclease H domain alters substrate hydrolysis by retroviral reverse transcriptase (1997), J. Biol. Chem., 272, 8602-8610.
[Misra 1998] Misra, H.; Pandey, P.; Pandey, V. An enzymatically active chimeric HIV-1 reverse transcriptase (RT) with the RNase-H domain of murine leukemia virus RT exists as a monomer (1998), J. Biol. Chem., 273, 9785-9789.
[Brincat 2002] Brincat, J.L.; Pfeiffer, J.K.; Telesnitsky, A. RNase H activity is required for high-frequency repeat deletion during Moloney murine leukemia virus replication (2002), J. Virol., 76, 88-95.
[Nikolenko 2005] Nikolenko, G.; Palmer, S.; Maldarelli, F.; Mellors, J.; Coffin, J.; Pathak, V. Mechanism for nucleoside analog-mediated abrogation of HIV-1 replication: Balance between RNase H activity and nucleotide excision (2005), Proc. Natl. Acad. Sci. USA, 102, 2093-2098.
[Goedken 1999] Goedken, E.R.; Marqusee, S. Metal binding and activation of the ribonuclease H domain from Moloney murine leukemia virus (1999), Protein Eng., 12, 975-980.
[Hachiya 2009] Hachiya, A.; Shimane, K.; Sarafianos, S.G.; Kodama, E.N.; Sakagami, Y.; Negishi, F.; Koizumi, H.; Gatanaga, H.; Matsuoka, M.; Takiguchi, M.; Oka, S. Clinical relevance of substitutions in the connection subdomain and RNase H domain of HIV-1 reverse transcriptase from a cohort of antiretroviral treatment-naive patients (2009), Antiviral Res., 82, 115-121.
[Mizuno 2010] Mizuno, M.; Yasukawa, K.; Inouye, K. Insight into the mechanism of the stabilization of Moloney murine leukaemia virus reverse transcriptase by eliminating RNase H activity (2010), Biosci. Biotechnol. Biochem., 74, 440-442.
[Talele 2009] Talele, T.; Upadhyay, A.; Pandey, V. Influence of the RNase H domain of retroviral reverse transcriptases on the metal specificity and substrate selection of their polymerase domains (2009), Virol. J., 6, 159-170.
[Farias 2011] Farias, R.V.; Vargas, D.A.; Castillo, A.E.; Valenzuela, B.; Cote, M.L.; Roth, M.J.; Leon, O. Expression of an Mg2+-dependent HIV-1 RNase H construct for drug screening (2011), Antimicrob. Agents Chemother., 55, 4735-4741.
[Yanagita 2011] Yanagita, H.; Urano, E.; Matsumoto, K.; Ichikawa, R.; Takaesu, Y.; Ogata, M.; Murakami, T.; Wu, H.; Chiba, J.; Komano, J.; Hoshino, T. Structural and biochemical study on the inhibitory activity of derivatives of 5-nitro-furan-2-carboxylic acid for RNase H function of HIV-1 reverse transcriptase (2011), Bioorg. Med. Chem., 19, 816-825.
[Kumar 2010] Kumar, A. Binding of dumbbell oligonucleotides to MoMuLV reverse transcriptase: inhibitory properties of RNase H activity (2010), E-J. Chem., 7, 701-708.
[Biondi 2010] Biondi, M.J.; Beilhartz, G.L.; McCormick, S.; Goette, M. N348I in HIV-1 reverse transcriptase can counteract the nevirapine-mediated bias toward RNase H cleavage during plus-strand initiation (2010), J. Biol. Chem., 285, 26966-26975.
[Billamboz 2011b] Billamboz, M.; Bailly, F.; Lion, C.; Touati, N.; Vezin, H.; Calmels, C.; Andreola, M.; Christ, F.; Debyser, Z.; Cotelle, P. Magnesium chelating 2-hydroxyisoquinoline-1,3(2H, 4H)-diones, as inhibitors of HIV-1 integrase and/or the HIV-1 reverse transcriptase ribonuclease H domain: Discovery of a novel selective inhibitor of the ribonuclease H function (2011), J. Med. Chem., 54, 1812-1824.
[Chung 2011] Chung, S.; Himmel, D.; Jiang, J.; Wojtak, K.; Bauman, J.; Rausch, J.; Wilson, J.; Beutler, J.; Thomas, C.; Arnold, E.; Le Grice, S. Synthesis, activity, and structural analysis of novel alpha-hydroxytropolone inhibitors of human immunodeficiency virus reverse transcriptase-associated ribonuclease H (2011), J. Med. Chem., 54, 4462-4473.
[Wang 2010] Wang, J.; Bambara, R.A.; Demeter, L.M.; Dykes, C. Reduced fitness in cell culture of HIV-1 with nonnucleoside reverse transcriptase inhibitor-resistant mutations correlates with relative levels of reverse transcriptase content and RNase H activity in virions (2010), J. Virol., 84, 9377-9389.
[Radzvilavicius 2012] Radzvilavicius, T.; Lagunavicius, A. Selective inactivation of M-MuLV RT RNase H activity by site-directed PEGylation: an improved ability to synthesize long cDNA molecules (2012), New Biotechnol., 29, 285-292.
[Delviks-Frankenberry 2010] Delviks-Frankenberry, K.A.; Nikolenko, G.N.; Pathak, V.K. The connection between HIV drug resistance and RNase H (2010), Viruses, 2, 1476-1503.
[Singh 2010] Singh, K.; Marchand, B.; Kirby, K.; Michailidis, E.; Sarafianos, S. Structural aspects of drug resistance and inhibition of HIV-1 reverse transcriptase (2010), Viruses, 2, 606-638.
[Beilhartz 2010] Beilhartz, G.; Goette, M. HIV-1 ribonuclease H: structure, catalytic mechanism and inhibitors (2010), Viruses, 2, 900-926.
[Muchiri 2013] Muchiri, J.M.; Li, D.; Dykes, C.; Bambara, R.A. Efavirenz stimulates HIV-1 reverse transcriptase RNase H activity by a mechanism involving increased substrate binding and secondary cleavage activity (2013), Biochemistry, 52, 4981-4990.
[Das 2014] Das, K.; Martinez, S.E.; Bandwar, R.P.; Arnold, E. Structures of HIV-1 RT-RNA/DNA ternary complexes with dATP and nevirapine reveal conformational flexibility of RNA/DNA: insights into requirements for RNase H cleavage (2014), Nucleic Acids Res., 42, 8125-8137.
[Luczkowiak 2018] Luczkowiak, J.; Matamoros, T.; Menendez-Arias, L. Template-primer binding affinity and RNase H cleavage specificity contribute to the strand transfer efficiency of HIV-1 reverse transcriptase (2018), J. Biol. Chem., 293, 13351-13363 .
[Boyer 2018] Boyer, P.L.; Smith, S.J.; Zhao, X.Z.; Das, K.; Gruber, K.; Arnold, E.; Burke, T.R.; Hughes, S.H. Developing and evaluating inhibitors against the RNase H active site of HIV-1 reverse transcriptase (2018), J. Virol., 92, e02203-17 .
[Permanasari 2015] Permanasari, E.D.; Yasukawa, K.; Kanaya, S. Enzymatic activities of RNase H domains of HIV-1 reverse transcriptase with substrate binding domains of bacterial RNases H1 and H2 (2015), Mol. Biotechnol., 57, 526-538 .
[Zheng 2016] Zheng, X.; Pedersen, L.C.; Gabel, S.A.; Mueller, G.A.; DeRose, E.F.; London, R.E. Unfolding the HIV-1 reverse transcriptase RNase H domain - how to lose a molecular tug-of-war (2016), Nucleic Acids Res., 44, 1776-1788 .
[Figiel 2017] Figiel, M.; Krepl, M.; Poznanski, J.; Golab, A.; Sponer, J.; Nowotny, M. Coordination between the polymerase and RNase H activity of HIV-1 reverse transcriptase (2017), Nucleic Acids Res., 45, 3341-3352 .
[Yang 2018] Yang, F.; Zheng, G.; Fu, T.; Li, X.; Tu, G.; Li, Y.H.; Yao, X.; Xue, W.; Zhu, F. Prediction of the binding mode and resistance profile for a dual-target pyrrolyl diketo acid scaffold against HIV-1 integrase and reverse-transcriptase-associated ribonuclease H (2018), Phys. Chem. Chem. Phys., 20, 23873-23884 .
[Slack 2015] Slack, R.L.; Spiriti, J.; Ahn, J.; Parniak, M.A.; Zuckerman, D.M.; Ishima, R. Structural integrity of the ribonuclease H domain in HIV-1 reverse transcriptase (2015), Proteins, 83, 1526-1538 .
[Herzig 2015] Herzig, E.; Hizi, A. The importance of glutamine 294 that affects the ribonuclease H activity of the reverse transcriptase of HIV-2 to viral replication (2015), Virology, 483, 13-20 .
[Ngcapu 2017] Ngcapu, S.; Theys, K.; Libin, P.; Marconi, V.C.; Sunpath, H.; Ndungu, T.; Gordon, M.L. Characterization of nucleoside reverse transcriptase inhibitor-associated mutations in the RNase H region of HIV-1 subtype C infected individuals (2017), Viruses, 9, 330-339 .